EC 3.5.3.15: protein-arginine deiminase (BRENDA) (part 8 of 11)
Reaction: protein L-arginine + H2O = protein L-citrulline + NH3

Function:
- malfunction (calcium-dependent histone-modifying enzymes whose activity is dysregulated in inflammatory diseases and cancer); Homo sapiens [Slade 2015]
- malfunction (overexpressing PAD2 reduces LPS-mediated COX-2 up-regulation by 50%. PAD2 overexpression also reduces NF-kappaB activity); Mus musculus [Lee 2010]
- metabolism (protein arginine deiminases are calcium-dependent histone-modifying enzymes whose activity is dysregulated in inflammatory diseases and cancer. PAD2 functions as an estrogen receptor (ER) coactivator in breast cancer cells via the citrullination of histone tail arginine residues at ER binding sites); Homo sapiens [Slade 2015]
- metabolism (the enzyme mediates histone hypercitrullination induces heterochromatin decondensation and chromatin unfolding to form neutrophil extracellular traps); Homo sapiens [Subramanian 2015b]
- physiological function (PAD negatively regulates enolase activity via citrullination and enolase activity is more inactive in patients with with sporadic Creutzfeldt-Jakob disease and Alzheimer's disease than in controls); Homo sapiens [Jang 2012]
- physiological function (PAD negatively regulates enolase activity via citrullination. Thus, PAD-mediated citrullination regulates the diverse physiological activities of enolase); Oryctolagus cuniculus [Jang 2012]
- physiological function (PAD2 plays a regulatory role in the expression of lactation related genes via histone citrullination during diestrus); Canis lupus familiaris [Cherrington 2010]
- physiological function (PAD4 is involved in cellular differentiation, is a transcriptional corepressor for the estrogen receptor and p53 (deiminates the GRIP1 (glutamate receptor interacting protein 1) binding domain of p300, facilitating its interaction with GRIP1 and thus activating transcription), and is participated in NET formation. PAD4 influences gene expression through the deimination of histones H2A, H3 and H4. PAD4 downregulates the expression of p21, a cell cycle inhibitor, as well as PUMA and OKL38 (pregnancy-induced growth inhibitor), which are inducers of apoptosis. Increased PAD4 activity contributes to the onset and progression of rheumatoid arthritis); Homo sapiens [Jones 2009]
- physiological function (despite PAD2's normally inactive status, it becomes active and citrullinates cellular proteins, but only when the intracellular Ca2+ balance is upset during neurodegenerative changes. Abnormal protein citrullination by PAD2 is closely associated with the pathogenesis of neurodegenerative disorders such as Alzheimers disease and prion disease); Mus musculus [Shimada 2010]
- physiological function (enzyme's presence in inflamed tissue may promote autoimmune reactions by creation of altered host epitopes); Porphyromonas gingivalis [Abdullah 2013]
- physiological function (in fetal testes from Sox9 knockout mice, Pai2 expression is greatly reduced. Padi-/- XY mice are fertile and show no apparent reproductive anomalies. No significant difference in H3 citrullination between wildtype and Padi2-/- XY gonads is observed); Mus musculus [Tsuji-Hosokawa 2018]
- physiological function (incubation of purified PAD2 and IKKgamma proteins in the presence of Ca2+ citrullinate IKKgamma. Results demonstrate that PAD2 interacts with IKKgamma and suppresses NF-kappaB activity); Mus musculus [Lee 2010]
- physiological function (phorbol 12-myristate 13-acetate-stimulated leukocytes citrullinate fibrinogen. The citrullination is markedly enhanced when ROS formation is inhibited by the NADPH oxidase inhibitor diphenyleneiodonium. Peptidylarginine deiminase released from stimulated leukocytes is unaffected by exogenously added H2O2 at concentrations up to 1000 microM); Homo sapiens [Damgaard 2017]
- physiological function (the target of citrullination is histone protein (H3), not B23. Therefore the presence of PAD4 and citrullinated histone H3 in oocytes and embryos suggests a possible role for PAD4 in preimplantation embryonic development); Mus musculus, Sus scrofa [Brahmajosyula 2013]

Expression:
- SOX9 positively regulates Padi2 transcription and FOXL2 antagonizes it in TM3 cells; Mus musculus [Tsuji-Hosokawa 2018]
- camptothecin and staurosporine fail to stimulate PAD activity in HL-60 cells; Homo sapiens [Jones 2009]
- estrogen or progesterone do not upregulate PAD2 transcription and translation; Canis lupus familiaris [Cherrington 2010]
- down-regulated (PAD2 expression is low in anestrus); Canis lupus familiaris [Cherrington 2010]
- down-regulated (peptidylarginine deiminase 6 is downregulated in newborn ovary homeobox-null ovaries); Mus musculus [Choi 2010]
- up-regulated (PAD immunopositivity in the hepatocytes increases with the stage of hepatic fibrosis. PAD immunopositivity by hepatocytes significantly increases with the increase in the CD38 by the hepatic stellate cells. PAD immunopositivity increases with Metavir activity); Homo sapiens [Abdeen 2010]
- up-regulated (PAD2 mRNA expression is detected in the brains of mice as early as embryonic day 15, and its expression in cerebral cortex, hippocampus, and cerebellum increases significantly as the animals age from 3 to 30 months old, PAD2 mRNA levels in the cerebral cortex, cerebellum, and hippocampus at 30 months were about 1.6fold,1.5fold, and 1.6fold higher, respectively, than in 3-month-old animals); Mus musculus [Shimada 2010]
- up-regulated (PAD4 is elevated in patients with multiple sclerosis, ankylosing spondylitis, and osteoarthritis, and PAD4 levels are elevated in the blood of patients with malignant cancers); Homo sapiens [Jones 2009]
- up-regulated (epidermal growth factor upregulates PAD2 transcription and translation. PAD2 expression varies across the estrous cycle, with expression initiating during mammary gland proliferation in estrus/early diestrus and increasing through lactation during diestrus. PAD2 mRNA and protein levels are highest in alveolar unit epithelium during late diestrus); Canis lupus familiaris [Cherrington 2010]

Localisation:
- cell surface (90% of enzyme activity is cell surface associated); Porphyromonas gingivalis [Abdullah 2013]
- cytoplasm; Homo sapiens, Canis lupus familiaris, Mus musculus [Abdeen 2010, Cherrington 2010, Brahmajosyula 2013]
- cytoplasm (10% of enzyme activity is cytoplasn associated); Porphyromonas gingivalis [Abdullah 2013]
- cytoplasm (PAD4 primarily localizes in the cytoplasm in pig oocytes and parthenogenetic embryos); Sus scrofa [Brahmajosyula 2013]
- cytoplasm (during encystation ADI translocates from the cytoplasm to the nucleus); Giardia intestinalis [Touz 2008]
- cytoplasm (hPADI2); Homo sapiens [Nakayama-Hamada 2005]
- cytoplasm (hPADI4); Homo sapiens [Nakayama-Hamada 2005]
- cytoplasmic vesicle; Homo sapiens [Jones 2009]
- cytosol; Mus musculus [Wood 2008]
- cytosol (PAD1); Homo sapiens, Rattus norvegicus [Algeciras 2007]
- cytosol (PAD2); Homo sapiens, Rattus norvegicus, Mus musculus [Algeciras 2007, Wood 2008]
- cytosol (PAD3); Homo sapiens, Rattus norvegicus [Algeciras 2007]
- cytosol (PAD6); Rattus norvegicus, Homo sapiens, Mus musculus [Algeciras 2007, Esposito 2007]
- nucleus; Homo sapiens, Canis lupus familiaris [Jones 2009, Cherrington 2010]
- nucleus (PAD3, exclusively); Homo sapiens, Rattus norvegicus [Keilhoff 2007]
- nucleus (PAD4); Homo sapiens, Rattus norvegicus [Algeciras 2007]
- nucleus (PAD4 associated with chromatin and with intermediate filaments in the axon); Mus musculus [Wood 2008]
- nucleus (PAD4 contains nuclear localization signal region in the subdomain 1); Homo sapiens [Arita 2006]
- nucleus (during encystation ADI translocates from the cytoplasm to the nucleus); Giardia intestinalis [Touz 2008]
- nucleus (hPADI4); Homo sapiens [Nakayama-Hamada 2005]
- nucleus (in mouse in vitro fertilized embryos, nuclear translocation starts from the 2-cell stage and gradually increases up to blastocyst); Mus musculus [Brahmajosyula 2013]
- nucleus (nuclear translocation of PAD4 is observed in late germinal vesicle stage oocytes prior to germinal vesicle breakdown and is localized around the metaphase (M)I and II spindle. Nucleus-localized PAD4 is noticed partially in blastocysts); Sus scrofa [Brahmajosyula 2013]
- secretory granule; Mus musculus [Liu 2005]
- vesicular fraction (90% of the deiminase activity is cell- or membrane vesicle-associated); Porphyromonas gingivalis [McGraw 1999]

Source tissue:
- PAD is not detected in gallbladder and appendix; Homo sapiens [Abdeen 2010]
- PAD tissue expression pattern, overview; Homo sapiens, Rattus norvegicus [Keilhoff 2007]
- PAD1 is not detected in sebaceous gland; Homo sapiens [Nachat 2005b]
- PAD2 is expressed in most tissues and cell types; Homo sapiens [Subramanian 2015b]
- PAD2 is not detected in sebaceous gland; Homo sapiens [Nachat 2005b]
- PAD3 is not detected in sebaceous gland and sweat gland; Homo sapiens [Nachat 2005b]
- isoform PAD2 protein is not detected in lung, heart, liver, granular stomach, and gizzard; Gallus gallus [Shimizu 2014]
- no activity detected in spleen, stomach, small intestine, large intestine, pancreas, serum and heart; Rattus norvegicus [Kubilus 1983]
- no activity in macrophages; Homo sapiens [Vossenaar 2004]
- tissue distribution, no activity in testis and liver, overview; Mus musculus [Zendman 2007]
- A-549 cell; Homo sapiens [Jones 2009]
- adenocarcinoma cell (strong expression by adenocarconoma from colon, gall bladder, lung, pancreas, thyroid, uterus, prostate, stomach, parotid, rectum, ovary, esophagus and duodenum, strong expression. Moderate expression by adenocarcinoma from small intestine); Homo sapiens [Chang 2006]
- adenoma cell (thyroid, moderate expression); Homo sapiens [Chang 2006]
- astrocyte; Homo sapiens, Rattus norvegicus [Sambandam 2004, Ishigami 2005, Algeciras 2008]
- astrocyte (PAD2 immunoreactivity is increased in Scrapie-infected brains, with staining detected primarily in reactive astrocytes); Mus musculus [Jang 2008]
- astrocyte (cortical); Homo sapiens, Rattus norvegicus [Algeciras 2007]
- astrocyte (pressure-treated astrocytes exhibit elevated PAD2 and citrullination without apparent change in PAD2 mRNA); Mus musculus [Bhattacharya 2006]
- astrocytoma cell (brain, moderate expression); Homo sapiens [Chang 2006]
- bladder carcinoma cell; Homo sapiens [Jones 2009]
- bladder transitional cell carcinoma cell (moderate expression); Homo sapiens [Chang 2006]
- blastocyst; Sus scrofa [Brahmajosyula 2013]
- blood (PADI4 is significantly overexpressed in blood of rheumatoid arthritis. Genetic variation within PADI4 is not a major risk factor for rheumatoid arzhritis in Caucasians); Homo sapiens [Harney 2005]
- bone marrow; Mus musculus [Nagata 1990]
- brain; Rattus norvegicus, Bos taurus, Homo sapiens, Mus musculus [Kubilus 1983, Rothnagel 1984, Lamensa 1993, Pritzker 2000, Pritzker 1998, Asaga 2007, Algeciras 2007, Wood 2008, Shimada 2010, Jang 2012, Mohlake 2010]
- brain (abnormal accumulation of citrullinated proteins and abnormal activation of PAD2 in hippocampi of patients with Alzheimer's disease); Homo sapiens [Ishigami 2005]
- brain (expression levels of PAD2 protein as well as its enzyme activity are significantly increased in brain sections of Scrapie-infected mice, including hippocampus, brain stem, and striatum); Mus musculus [Jang 2008]
- brain (fetal); Homo sapiens [Zhang 2004]
- brain (low activity); Mus musculus [Zendman 2007]
- brain (of healthy persons and of multiple sclerosis patients); Homo sapiens [Wood 2008]
- brain cortex; Rattus norvegicus [Algeciras 2008]
- brain much of the enzyme is localized to myelin; Mus musculus [Pritzker 1999]
- brain stem; Mus musculus [Jang 2008]
- breast adenocarcinoma cell; Homo sapiens [Jones 2009]
- breast fibroadenoma cell (moderate expression); Homo sapiens [Chang 2006]
- breast invasive ductal carcinoma cell (moderate expression); Homo sapiens [Chang 2006]
- bronchial mucosa; Homo sapiens [Makrygiannakis 2008]
- bronchoalveolar lavage; Homo sapiens [Makrygiannakis 2008]
- cerebellum; Rattus norvegicus, Homo sapiens, Mus musculus, Gallus gallus [Keilhoff 2007, Jang 2008, Shimizu 2014]
- cerebellum (high amount of PAD2); Homo sapiens [Keilhoff 2007]
- cerebellum (in Purkinje cells of the cerebellum); Mus musculus [Shimada 2010]
- cerebral cortex; Mus musculus [Jang 2008]
- cerebral cortex (in neuronal cells of the cerebral cortex); Mus musculus [Shimada 2010]
- cerebral white matter; Homo sapiens, Mus musculus [Wood 2008]
- cerebrum; Gallus gallus [Shimizu 2014]
- cerebrum (embryonal, isozyme expression analysis, PAD2 expression occurs also in 19- to 21-day-old embryos at a developmental stage well before myelination begins, overview); Rattus norvegicus [Asaga 2007]
- cholangiocellular carcinoma cell (strong expression); Homo sapiens [Chang 2006]
- chondroma cell; Homo sapiens [Jones 2009]
- colorectal adenocarcinoma cell; Homo sapiens [Jones 2009]
- commercial preparation; Homo sapiens [Trabocchi 2015]
- corpus striatum; Mus musculus [Jang 2008]
- dermis; Rattus norvegicus [Keilhoff 2007]
- dermis (high amount of PAD2); Homo sapiens [Keilhoff 2007]
- embryo; Rattus norvegicus, Mus musculus, Sus scrofa [Asaga 2007, Brahmajosyula 2013]
- embryo (PAD6); Mus musculus [Esposito 2007]
- endometrial carcinoma cell; Homo sapiens [Jones 2009]
- endothelial cell; Homo sapiens [Chang 2005]
- eosinophil; Homo sapiens [Jones 2009]
- epidermis; Rattus norvegicus, Bos taurus [Fujisaki 1981, Rothnagel 1984, Nishijo 1997]
- epidermis (PAD1 is detected in the entire epidermis with an increasing intensity gradient from the basal to the granular layer); Homo sapiens [Ying 2009]
- epidermis (expression of isoform PAD3 is restricted to granular layer and lower stratum corneum); Homo sapiens [Nachat 2005a]
- epidermis (isoform PAD1 is detected in all layers of the epidermis, including the stratum corneum); Homo sapiens [Nachat 2005a]
- epidermis (isoform PAD2 is mainly detected in both the spinous and granular layers with a more intense staining of the latter); Homo sapiens [Ying 2009]
- epidermis (isoform PAD3 expression is restricted to the granular layer and lower stratum corneum); Homo sapiens [Ying 2009]
- epidermis (isozyme PAD1); Homo sapiens [Dong 2008]
- epidermis (peptidyl arginine deiminase I and III); Mus musculus [Terakawa 1991]
- epidermis (peptidylarginine deiminase 1); Homo sapiens [Mechin 2005]
- epidermis (peptidylarginine deiminase 2); Homo sapiens [Mechin 2005]
- epidermis (peptidylarginine deiminase 3); Homo sapiens [Mechin 2005]
- esophageal squamous cell carcinoma cell; Homo sapiens [Jones 2009]
- germ cell (male and female, unique expression of PAD6); Mus musculus [Esposito 2007]
- gizzard; Gallus gallus [Shimizu 2014]
- glandular stomach; Gallus gallus [Shimizu 2014]
- granulocyte; Homo sapiens [Jones 2009]
- hair follicle; Cavia porcellus, Rattus norvegicus, Ovis aries [Rothnagel 1984, Rogers 1997, Nishijo 1997]
- hair follicle (anagen hair follicle, PAD1 is present in non-cornified Huxley layer, cornified Huxley layer, non-cornified inner root sheath cuticle, companion layer and arrector pili muscles); Homo sapiens [Nachat 2005b]
- hair follicle (anagen hair follicle, PAD2 is present in arrector pili muscles); Homo sapiens [Nachat 2005b]
- hair follicle (anagen hair follicle, PAD3 is present in non-cornified Henle layer, non-cornified Huxley layer, non-cornified inner root sheath cuticle and medulla); Homo sapiens [Nachat 2005b]
- hair follicle (inner root sheath and cuticle of the hair follicles); Homo sapiens [Ying 2009]
- hair follicle (peptidyl arginine deiminase III); Mus musculus [Terakawa 1991]
- heart; Gallus gallus [Shimizu 2014]
- HeLa cell (low expression level of PAD1); Homo sapiens [Dong 2008]
- hepatocellular carcinoma cell; Homo sapiens [Jones 2009]
- hepatocyte; Homo sapiens [Abdeen 2010]
- hepatoma cell (strong expression); Homo sapiens [Chang 2006]
- hippocampus; Mus musculus [Jang 2008, Shimada 2010]
- hippocampus (abnormal accumulation of citrullinated proteins and abnormal activation of PAD2 in hippocampi of patients with Alzheimer's disease); Homo sapiens [Ishigami 2005]
- hippocampus (embryonal, in the prospective dentate gyrus, microglial marker-negative cells show expression of PAD isozyme 2, but not of isozymes PAD1,3, and 4, overview); Rattus norvegicus [Asaga 2007]
- HL-60 cell; Homo sapiens [Hagiwara 2005, Darrah 2012]
- J774A.1 cell; Mus musculus [Nagata 1990]
- JURKAT cell (T-cell leukemia cell line with tetracycline resistance); Homo sapiens [Hung 2007]
- keratinocyte; Homo sapiens [Ying 2009]
- keratinocyte (epidermal, isozyme PAD1, PAD1 and MFZ1 increase both during differentiation); Homo sapiens [Dong 2008]
- keratinocyte (expression of isoform PAD2 in all layers of living keratinocytes with a gradient of expression increasing from the basal (very low detection) to the granular layer, where the protein is located at the cell periphery); Homo sapiens [Nachat 2005a]
- keratinocyte (normal epidermal keratinocyte); Homo sapiens [Dong 2006]
- keratinocyte cell line; Rattus norvegicus [Ishigami 1996]
- kidney; Rattus norvegicus [Kubilus 1983]
- kidney (low activity); Mus musculus [Zendman 2007]
- leiomyoma cell (moderate expression); Homo sapiens [Chang 2006]
- leukocyte (in adult mainly expressed in ovary and peripheral blood leukocytes); Homo sapiens [Zhang 2004]
- liver; Homo sapiens, Gallus gallus [Abdeen 2010, Shimizu 2014]
- liver (slight expression); Homo sapiens [Zhang 2004]
- lung; Homo sapiens, Gallus gallus [Makrygiannakis 2008, Shimizu 2014]
- lung (low activity); Rattus norvegicus, Mus musculus [Kubilus 1983, Zendman 2007]
- lung (slight expression); Homo sapiens [Zhang 2004]
- lung adenocarcinoma cell; Homo sapiens [Jones 2009]
- lung squamous cell carcinoma cell (strong expression); Homo sapiens [Chang 2006]
- lymphoma cell (moderate expression); Homo sapiens [Chang 2006]
- macrophage; Homo sapiens [Chang 2005, Jones 2009]
- macrophage (peptidylarginine deiminase 2, cell from patients with rheumatoid arthitis and healthy controls show identical expression patterns); Homo sapiens [Vossenaar 2004]
- macrophage peritoneal; Mus musculus, Rattus norvegicus [Nagata 1990]
- mammary epithelium (mammary alveolar luminal epithelial cell); Canis lupus familiaris [Cherrington 2010]
- mammary gland; Canis lupus familiaris [Cherrington 2010]
- mammary gland tumor cell line (CMT-25 cell); Canis lupus familiaris [Cherrington 2010]
- MCF-7 cell; Homo sapiens [Jones 2009]
- medulla oblongata; Homo sapiens, Mus musculus [Ying 2009, Shimada 2010]
- medulla oblongata (isoform PAD3); Homo sapiens [Ying 2009]
- melanoma cell (moderate expression); Homo sapiens [Chang 2006]
- mesenchymal stem cell (peptidylarginine deiminase type 4 is initially expressed in CD34+ cells of bone marrow and then distributed in derives of the multi-potent progenitor cells in diverse tissues); Homo sapiens [Chang 2006]
- microglia (embryonal, in the prospective medulla); Rattus norvegicus [Asaga 2007]
- midbrain; Mus musculus [Shimada 2010]
- monocyte; Homo sapiens [Chang 2005]
- monocyte (peptidylarginine deiminase 2, cell from patients with rheumatoid arthitis and healthy controls show identical expression patterns); Homo sapiens [Vossenaar 2004]
- monocyte (peptidylarginine deiminase 4, cell from patients with rheumatoid arthitis and healthy controls show identical expression patterns); Homo sapiens [Vossenaar 2004]
- muscle; Rattus norvegicus, Oryctolagus cuniculus, Gallus gallus [Rothnagel 1984, Senshu 1999, Jang 2012, Shimizu 2014]
- muscle (high activity); Mus musculus [Zendman 2007]
- muscle (skeletal muscle); Oryctolagus cuniculus, Mus musculus [Tarcsa 1996, Eronina 1996, Ohsugi 1995, Terakawa 1991]
- myelin; Mus musculus [Pritzker 1999]
- myelin sheath; Mus musculus [Wood 2008]
- myelin sheath (quantitative determination of PAD2 and PAD4 by immunohistochemistry); Homo sapiens [Wood 2008]
- nerve (fetal, increased amounts of PAD3); Homo sapiens [Keilhoff 2007]
- nerve (juvenile, increased amounts of PAD3); Rattus norvegicus [Keilhoff 2007]
- neutrophil; Rattus norvegicus, Homo sapiens [Nagata 1990, Chang 2005, Jones 2009, Darrah 2012]
- neutrophil (PAD4 is primarily expressed in neutrophils); Homo sapiens [Subramanian 2015b]
- Non-Hodgkin's lymphoma cell (strong expression); Homo sapiens [Chang 2006]
- olfactory bulb; Mus musculus [Shimada 2010]
- oligodendrocyte; Mus musculus [Wood 2008]
- oligodendrocyte (PAD2); Rattus norvegicus, Homo sapiens [Keilhoff 2007]
- oocyte; Sus scrofa [Brahmajosyula 2013]
- oocyte (PAD6); Mus musculus [Esposito 2007]
- oocyte (Pad6 mRNA expression is localized to oocytes from primordial through antral follicles, but excluded from granulosa cells, theca cells, and corpora lutea); Mus musculus [Choi 2010]
- oocyte (cortical granules of unfertilized oocytes); Mus musculus [Liu 2005]
- optic lobe; Gallus gallus [Shimizu 2014]
- optic nerve (from older, glaucomatous DBA/2J mice (primary open-angle glaucoma), but not in younger DGB/2J or control C57BL6J mice); Mus musculus [Bhattacharya 2006]
- optic nerve (glaucomatous); Homo sapiens [Algeciras 2007]
- optic nerve (glaucomatous, increased expression of PAD2); Homo sapiens [Algeciras 2007]
- oral squamous cell carcinoma cell (moderate expression); Homo sapiens [Chang 2006]
- osteosarcoma cell (strong expression); Homo sapiens [Chang 2006]
- ovarian cancer cell; Homo sapiens [Jones 2009]
- ovary; Mus musculus [Zendman 2007]
- ovary (Pad6 mRNA is detected preferentially in adult ovaries); Mus musculus [Choi 2010]
- ovary (in adult mainly expressed in ovary and peripheral blood leukocytes); Homo sapiens [Zhang 2004]
- P-388D1 cell; Mus musculus [Nagata 1990]
- PBMC; Homo sapiens [Chang 2005]
- pons; Mus musculus [Shimada 2010]
- RAW-264.7 cell; Mus musculus [Lee 2010]
- renal cancer cell; Homo sapiens [Jones 2009]
- retina; Gallus gallus [Shimizu 2014]
- Schwann cell; Homo sapiens [Keilhoff 2007]
- Schwann cell (majority of PAD2 staining in immature cell stages, overview); Rattus norvegicus, Homo sapiens [Keilhoff 2007]
- sciatic nerve (fetal); Homo sapiens [Keilhoff 2007]
- sciatic nerve (fetal, increased amounts of PAD2); Homo sapiens [Keilhoff 2007]
- sciatic nerve (juvenile, increased amounts of PAD2); Rattus norvegicus [Keilhoff 2007]
- Sertoli cell; Mus musculus [Tsuji-Hosokawa 2018]

References:
[Fujisaki 1981] Fujisaki, M.; Sugawara, K. Properties of peptidylarginine deiminase from the epidermis of newborn rats (1981), J. Biochem., 89, 257-263.
[Kubilus 1983] Kubilus, J.; Baden, H.P. Purification and properties of a brain enzyme which deiminates proteins (1983), Biochim. Biophys. Acta, 745, 285-291.
[Rothnagel 1984] Rothnagel, J.A.; Rogers, G.E. Citrulline in proteins from the enzymatic deimination of arginine residues (1984), Methods Enzymol., 107, 624-631.
[Lamensa 1993] Lamensa, K.W.E.; Moscarello, M.A. Deimination of human myelin basic protein by a peptidylarginine deiminase from bovine brain (1993), J. Neurochem., 61, 987-996.
[Tarcsa 1996] Tarcsa, E.; Marekov, L.N.; Mei, G.; Melino, G.; Lee, S.C.; Steinert, P.M. Protein unfolding by peptidylarginine deiminase. Substrate specificity and structural relationships of the natural substrates trichohyalin and filaggrin (1996), J. Biol. Chem., 271, 30709-30716.
[Pritzker 2000] Pritzker, L.B.; Joshi, S.; Harauz, G.; Moscarello, M.A. Deimination of myelin basic protein 3.5.3.15. Effect of methylation of MBP on its deimination by peptidylarginine deiminase (2000), Biochemistry, 39, 5382-5388.
[Eronina 1996] Eronina, T.B.; Livanova, N.B.; Chebotareva, N.A.; Kurganov, B.I.; Luo, S.; Graves, D.J. Deimination of glycogen phosphorylase b by peptidylarginine deiminase. Influence on the kinetical characteristics and dimer-tetramer transition (1996), Biochimie, 78, 253-258.
[Rogers 1997] Rogers, G.; Winter, B.; McLaughlan, C.; Powell, B.; Nesci, T. Peptidylarginine deiminase of the hair follicle: characterization, localization, and function in keratinizing tissues (1997), J. Invest. Dermatol., 108, 700-707.
[Ohsugi 1995] Ohsugi, I.; Takahara, H.; Shiraiwa, M.; Sugawara, K. Expression of mouse uterine peptidylarginine deiminase in Escherichia coli: construction of expression plasmid and properties of the recombinant enzyme (1995), Arch. Biochem. Biophys., 317, 62-68.
[Terakawa 1991] Terakawa, H.; Takahara, H.; Sugawara, K. Three types of mouse peptidylarginine deiminase: characterization and tissue distribution (1991), J. Biochem., 110, 661-666.
[Nishijo 1997] Nishijo, T.; Kawada, A.; Kanno, T.; Shiraiwa, M.; Takahara, H. Isolation and molecular cloning of epidermal- and hair follicle-specific peptidylarginine deiminase (type III) from rat (1997), J. Biochem., 121, 868-875.
[Pritzker 1998] Pritzker, L.B.; Moscarello, M.A. A novel microtubule independent effect of paclitaxel: the inhibition of peptidylarginine deiminase from bovine brain (1998), Biochim. Biophys. Acta, 1388, 154-160.
[McGraw 1999] McGraw, W.T.; Potempa, J.; Farley, D.; Travis, J. Purification, characterization, and sequence analysis of a potential virulence factor from Porphyromonas gingivalis. Peptidylarginine deiminase (1999), Infect. Immun., 67, 3248-3256.
[Nagata 1990] Nagata, S.; Senshu, T. Peptidylarginine deiminase in rat and mouse hemopoietic cells (1990), Experientia, 46, 72-74.
[Senshu 1999] Senshu, T.; Akiyama, K.; Ishigami, A.; Nomura, K. Studies on specificity of peptidylarginine deiminase reactions using an immunochemical probe that recognizes an enzymatically deiminated partial sequence of mouse keratin K1 (1999), J. Dermatol. Sci., 21, 113-126.
[Ishigami 1996] Ishigami, A.; Ohsawa, T.; Watanabe, K.; Senshu, T. all-trans Retinoic acid increases peptidylarginine deiminase in a newborn keratinocyte cell line (1996), Biochem. Biophys. Res. Commun., 223, 299-303.
[Pritzker 1999] Pritzker, L.B.; Nguyen, T.A.; Moscarello, M.A. The developmental expression and activity of peptidylarginine deiminase in the mouse (1999), Neurosci. Lett., 266, 161-164.
[Zhang 2004] Zhang, J.; Dai, J.; Zhao, E.; Lin, Y.; Zeng, L.; Chen, J.; Zheng, H.; Wang, Y.; Li, X.; Ying, K.; Xie, Y.; Mao, Y. cDNA cloning, gene organization and expression analysis of human peptidylarginine deiminase type VI (2004), Acta Biochim. Pol., 51, 1051-1058.
[Vossenaar 2004] Vossenaar, E.R.; Radstake, T.R.; van der Heijden, A.; van Mansum, M.A.; Dieteren, C.; de Rooij, D.J.; Barrera, P.; Zendman, A.J.; van Venrooij, W.J. Expression and activity of citrullinating peptidylarginine deiminase enzymes in monocytes and macrophages (2004), Ann. Rheum. Dis., 63, 373-381.
[Sambandam 2004] Sambandam, T.; Belousova, M.; Accaviti-Loper, M.A.; Blanquicett, C.; Guercello, V.; Raijmakers, R.; Nicholas, A.P. Increased peptidylarginine deiminase type II in hypoxic astrocytes (2004), Biochem. Biophys. Res. Commun., 325, 1324-1329.
[Nakayama-Hamada 2005] Nakayama-Hamada, M.; Suzuki, A.; Kubota, K.; Takazawa, T.; Ohsaka, M.; Kawaida, R.; Ono, M.; Kasuya, A.; Furukawa, H.; Yamada, R.; Yamamoto, K. Comparison of enzymatic properties between hPADI2 and hPADI4 (2005), Biochem. Biophys. Res. Commun., 327, 192-200.
[Dong 2006] Dong, S.; Kanno, T.; Yamaki, A.; Kojima, T.; Shiraiwa, M.; Kawada, A.; Mechin, M.C.; Chavanas, S.; Serre, G.; Simon, M.; Takahara, H. NF-Y and Sp1/Sp3 are involved in the transcriptional regulation of the peptidylarginine deiminase type III gene (PADI3) in human keratinocytes (2006), Biochem. J., 397, 449-459.
[Hagiwara 2005] Hagiwara, T.; Hidaka, Y.; Yamada, M. Deimination of histone H2A and H4 at arginine 3 in HL-60 granulocytes (2005), Biochemistry, 44, 5827-5834.
[Mechin 2005] Mechin, M.C.; Enji, M.; Nachat, R.; Chavanas, S.; Charveron, M.; Ishida-Yamamoto, A.; Serre, G.; Takahara, H.; Simon, M. The peptidylarginine deiminases expressed in human epidermis differ in their substrate specificities and subcellular locations (2005), Cell. Mol. Life Sci., 62, 1984-1995.
[Bhattacharya 2006] Bhattacharya, S.K.; Crabb, J.S.; Bonilha, V.L.; Gu, X.; Takahara, H.; Crabb, J.W. Proteomics implicates peptidyl arginine deiminase 2 and optic nerve citrullination in glaucoma pathogenesis (2006), Invest. Ophthalmol. Vis. Sci., 47, 2508-2514.
[Nachat 2005a] Nachat, R.; Mechin, M.C.; Takahara, H.; Chavanas, S.; Charveron, M.; Serre, G.; Simon, M. Peptidylarginine deiminase isoforms 1-3 are expressed in the epidermis and involved in the deimination of K1 and filaggrin (2005), J. Invest. Dermatol., 124, 384-393.
[Nachat 2005b] Nachat, R.; Mechin, M.C.; Charveron, M.; Serre, G.; Constans, J.; Simon, M. Peptidylarginine deiminase isoforms are differentially expressed in the anagen hair follicles and other human skin appendages (2005), J. Invest. Dermatol., 125, 34-41.
[Ishigami 2005] Ishigami, A.; Ohsawa, T.; Hiratsuka, M.; Taguchi, H.; Kobayashi, S.; Saito, Y.; Murayama, S.; Asaga, H.; Toda, T.; Kimura, N.; Maruyama, N. Abnormal accumulation of citrullinated proteins catalyzed by peptidylarginine deiminase in hippocampal extracts from patients with Alzheimer's disease (2005), J. Neurosci. Res., 80, 120-128.
[Chang 2006] Chang, X.; Han, J. Expression of peptidylarginine deiminase type 4 (PAD4) in various tumors (2006), Mol. Carcinog., 45, 183-196.
[Arita 2006] Arita, K.; Shimizu, T.; Hashimoto, H.; Hidaka, Y.; Yamada, M.; Sato, M. Structural basis for histone N-terminal recognition by human peptidylarginine deiminase 4 (2006), Proc. Natl. Acad. Sci. USA, 103, 5291-5296.
[Liu 2005] Liu, M.; Oh, A.; Calarco, P.; Yamada, M.; Coonrod, S.A.; Talbot, P. Peptidylarginine deiminase (PAD) is a mouse cortical granule protein that plays a role in reimplantation embryonic development (2005), Reprod. Biol. Endocrinol., 3, 42.
[Chang 2005] Chang, X.; Yamada, R.; Suzuki, A.; Sawada, T.; Yoshino, S.; Tokuhiro, S.; Yamamoto, K. Localization of peptidylarginine deiminase 4 (PADI4) and citrullinated protein in synovial tissue of rheumatoid arthritis (2005), Rheumatology, 44, 40-50.
[Harney 2005] Harney, S.M.; Meisel, C.; Sims, A.M.; Woon, P.Y.; Wordsworth, B.P.; Brown, M.A. Genetic and genomic studies of PADI4 in rheumatoid arthritis (2005), Rheumatology, 44, 869-872.
[Zendman 2007] Zendman, A.J.; Raijmakers, R.; Nijenhuis, S.; Vossenaar, E.R.; Tillaart, M.; Chirivi, R.G.; Raats, J.M.; van Venrooij, W.J.; Drijfhout, J.W.; Pruijn, G.J. ABAP: antibody-based assay for peptidylarginine deiminase activity (2007), Anal. Biochem., 369, 232-240.
[Hung 2007] Hung, H.C.; Lin, C.Y.; Liao, Y.F.; Hsu, P.C.; Tsay, G.J.; Liu, G.Y. The functional haplotype of peptidylarginine deiminase IV (S55G, A82V and A112G) associated with susceptibility to rheumatoid arthritis dominates apoptosis of acute T leukemia Jurkat cells (2007), Apoptosis, 12, 475-487.
[Asaga 2007] Asaga, H.; Ishigami, A. Microglial expression of peptidylarginine deiminase 2 in the prenatal rat brain (2007), Cell. Mol. Biol. Lett., 12, 536-544.
[Keilhoff 2007] Keilhoff, G.; Prell, T.; Langnaese, K.; Mawrin, C.; Simon, M.; Fansa, H.; Nicholas, A.P. Expression pattern of peptidylarginine deiminase in rat and human Schwann cells (2007), Dev. Neurobiol., 68, 101-114.
[Algeciras 2007] Algeciras, M.E.; Bhattacharya, S.K. Targeting optic nerve citrullination in glaucoma: a role for protein-arginine deiminase 2 (PAD2) inhibitors (2007), Drugs Future, 32, 999-1005.
[Dong 2008] Dong, S.; Ying, S.; Kojima, T.; Shiraiwa, M.; Kawada, A.; Mechin, M.C.; Adoue, V.; Chavanas, S.; Serre, G.; Simon, M.; Takahara, H. Crucial roles of MZF1 and Sp1 in the transcriptional regulation of the peptidylarginine deiminase type I gene (PADI1) in human keratinocytes (2008), J. Invest. Dermatol., 128, 549-557.
[Wood 2008] Wood, D.D.; Ackerley, C.A.; Brand, B.; Zhang, L.; Raijmakers, R.; Mastronardi, F.G.; Moscarello, M.A. Myelin localization of peptidylarginine deiminases 2 and 4: comparison of PAD2 and PAD4 activities (2008), Lab. Invest., 88, 354-364.
[Esposito 2007] Esposito, G.; Vitale, A.M.; Leijten, F.P.; Strik, A.M.; Koonen-Reemst, A.M.; Yurttas, P.; Robben, T.J.; Coonrod, S.; Gossen, J.A. Peptidylarginine deiminase (PAD) 6 is essential for oocyte cytoskeletal sheet formation and female fertility (2007), Mol. Cell. Endocrinol., 273, 25-31.
[Jang 2008] Jang, B.; Kim, E.; Choi, J.K.; Jin, J.K.; Kim, J.I.; Ishigami, A.; Maruyama, N.; Carp, R.I.; Kim, Y.S.; Choi, E.K. Accumulation of citrullinated proteins by up-regulated peptidylarginine deiminase 2 in brains of scrapie-infected mice: a possible role in pathogenesis (2008), Am. J. Pathol., 173, 1129-1142.
[Makrygiannakis 2008] Makrygiannakis, D.; Hermansson, M.; Ulfgren, A.K.; Nicholas, A.P.; Zendman, A.J.; Eklund, A.; Grunewald, J.; Skold, C.M.; Klareskog, L.; Catrina, A.I. Smoking increases peptidylarginine deiminase 2 enzyme expression in human lungs and increases citrullination in BAL cells (2008), Ann. Rheum. Dis., 67, 1488-1492.
[Algeciras 2008] Algeciras, M.E.; Takahara, H.; Bhattacharya, S.K. Mechanical stretching elevates peptidyl arginine deiminase 2 expression in astrocytes (2008), Curr. Eye Res., 33, 994-1001.
[Touz 2008] Touz, M.C.; Ropolo, A.S.; Rivero, M.R.; Vranych, C.V.; Conrad, J.T.; Svard, S.G.; Nash, T.E. Arginine deiminase has multiple regulatory roles in the biology of Giardia lamblia (2008), J. Cell Sci., 121, 2930-2938.
[Ying 2009] Ying, S.; Dong, S.; Kawada, A.; Kojima, T.; Chavanas, S.; Mechin, M.C.; Adoue, V.; Serre, G.; Simon, M.; Takahara, H. Transcriptional regulation of peptidylarginine deiminase expression in human keratinocytes (2009), J. Dermatol. Sci., 53, 2-9.
[Abdeen 2010] Abdeen, S.M.; Olusi, S.O. Peptidyl arginine deiminase: A novel immunohistochemical marker for liver fibrosis in patients with chronic hepatitis (2010), Acta Histochem., 112, 592-603.
[Jones 2009] Jones, J.E.; Causey, C.P.; Knuckley, B.; Slack-Noyes, J.L.; Thompson, P.R. Protein arginine deiminase 4 (PAD4): Current understanding and future therapeutic potential (2009), Curr. Opin. Drug Discov. Devel., 12, 616-627.
[Choi 2010] Choi, M.; Lee, O.H.; Jeon, S.; Park, M.; Lee, D.R.; Ko, J.J.; Yoon, T.K.; Rajkovic, A.; Choi, Y. The oocyte-specific transcription factor, Nobox, regulates the expression of Pad6, a peptidylarginine deiminase in the oocyte (2010), FEBS Lett., 584, 3629-3634.
[Shimada 2010] Shimada, N.; Handa, S.; Uchida, Y.; Fukuda, M.; Maruyama, N.; Asaga, H.; Choi, E.K.; Lee, J.; Ishigami, A. Developmental and age-related changes of peptidylarginine deiminase 2 in the mouse brain (2010), J. Neurosci. Res., 88, 798-806.
[Cherrington 2010] Cherrington, B.D.; Morency, E.; Struble, A.M.; Coonrod, S.A.; Wakshlag, J.J. Potential role for peptidylarginine deiminase 2 (PAD2) in citrullination of canine mammary epithelial cell histones (2010), PLoS ONE, 5, e11768.
[Jang 2012] Jang, B.; Jeon, Y.C.; Choi, J.K.; Park, M.; Kim, J.I.; Ishigami, A.; Maruyama, N.; Carp, R.I.; Kim, Y.S.; Choi, E.K. Peptidylarginine deiminase modulates the physiological roles of enolase via citrullination: links between altered multifunction of enolase and neurodegenerative diseases (2012), Biochem. J., 445, 183-192.
[Lee 2010] Lee, H.J.; Joo, M.; Abdolrasulnia, R.; Young, D.G.; Choi, I.; Ware, L.B.; Blackwell, T.S.; Christman, B.W. Peptidylarginine deiminase 2 suppresses inhibitory {kappa}B kinase activity in lipopolysaccharide-stimulated RAW 264.7 macrophages (2010), J. Biol. Chem., 285, 39655-39662.
[Mohlake 2010] Mohlake, P.; Whiteley, C.G. Arginine metabolising enzymes as therapeutic tools for Alzheimers disease: peptidyl arginine deiminase catalyses fibrillogenesis of beta-amyloid peptides (2010), Mol. Neurobiol., 41, 149-158.
[Brahmajosyula 2013] Brahmajosyula, M.; Miyake, M. Localization and expression of peptidylarginine deiminase 4 (PAD4) in mammalian oocytes and preimplantation embryos (2013), Zygote, 21, 314-324.
[Abdullah 2013] Abdullah, S.N.; Farmer, E.A.; Spargo, L.; Logan, R.; Gully, N. Porphyromonas gingivalis peptidylarginine deiminase substrate specificity (2013), Anaerobe, 23, 102-108.
[Darrah 2012] Darrah, E.; Rosen, A.; Giles, J.; Andrade, F. Peptidylarginine deiminase 2, 3 and 4 have distinct specificities against cellular substrates: Novel insights into autoantigen selection in rheumatoid arthritis (2012), Ann. Rheum. Dis., 71, 92-98.
[Shimizu 2014] Shimizu, A.; Handa, K.; Honda, T.; Abe, N.; Kojima, T.; Takahara, H. Three isozymes of peptidylarginine deiminase in the chicken: molecular cloning, characterization, and tissue distribution (2014), Comp. Biochem. Physiol. B, 167, 65-73.
[Slade 2015] Slade, D.J.; Fang, P.; Dreyton, C.J.; Zhang, Y.; Fuhrmann, J.; Rempel, D.; Bax, B.D.; Coonrod, S.A.; Lewis, H.D.; Guo, M.; Gross, M.L.; Thompson, P.R. Protein arginine deiminase 2 binds calcium in an ordered fashion implications for inhibitor design (2015), ACS Chem. Biol., 10, 1043-1053 .
[Trabocchi 2015] Trabocchi, A.; Pala, N.; Krimmelbein, I.; Menchi, G.; Guarna, A.; Sechi, M.; Dreker, T.; Scozzafava, A.; Supuran, C.; Carta, F. Peptidomimetics as protein arginine deiminase 4 (PAD4) inhibitors (2015), J. Enzyme Inhib. Med. Chem., 30, 466-471 .
[Damgaard 2017] Damgaard, D.; Bjorn, M.E.; Jensen, P.O.; Nielsen, C.H. Reactive oxygen species inhibit catalytic activity of peptidylarginine deiminase (2017), J. Enzyme Inhib. Med. Chem., 32, 1203-1208 .
[Subramanian 2015b] Subramanian, V.; Knight, J.S.; Parelkar, S.; Anguish, L.; Coonrod, S.A.; Kaplan, M.J.; Thompson, P.R. Design, synthesis, and biological evaluation of tetrazole analogs of Cl-amidine as protein arginine deiminase inhibitors (2015), J. Med. Chem., 58, 1337-1344 .
[Tsuji-Hosokawa 2018] Tsuji-Hosokawa, A.; Kashimada, K.; Kato, T.; Ogawa, Y.; Nomura, R.; Takasawa, K.; Lavery, R.; Coschiera, A.; Schlessinger, D.; Harley, V.R.; Takada, S.; Morio, T. Peptidyl arginine deiminase 2 (Padi2) is expressed in Sertoli cells in a specific manner and regulated by SOX9 during testicular development (2018), Sci. Rep., 8, 13263 .